One subsystem of Ankrah2021 - Genome scale metabolic model of Drosophila gut microbe Lactobacillus plantarum (BioModels MODEL2002040006), a genome-scale metabolic model of Lactiplantibacillus plantarum: 10 reactions and 9 genes.

1. GLYO, EC 1.4.3.19
   Glycine + O2 → Dehydroglycine + Hydrogen peroxide + H+  (cytoplasm)
   Genes: LpDm1_2753

2. 4 amino 5 hydroxymethyl 2 methylpyrimidine synthetase
   5-amino-1-(5-phospho-D-ribosyl)imidazole + H2O → 4-Amino-5-hydroxymethyl-2-methylpyrimidine + Glycolaldehyde + 0.5 O2 + Phosphate  (cytoplasm)
   Genes: LpDm1_1046 or LpDm1_1152 or LpDm1_1885

3. Hydroxymethylpyrimidine kinase (ATP), EC 2.7.1.49
   4-Amino-5-hydroxymethyl-2-methylpyrimidine + ATP → 4-Amino-2-methyl-5-phosphomethylpyrimidine + ADP + H+  (cytoplasm)
   Genes: LpDm1_1397

4. Phosphomethylpyrimidine kinase, EC 2.7.4.7
   4-Amino-2-methyl-5-phosphomethylpyrimidine + ATP → 2-Methyl-4-amino-5-hydroxymethylpyrimidine diphosphate + ADP  (cytoplasm)
   Genes: LpDm1_1397

5. Thiamine-phosphate diphosphorylase, EC 2.5.1.3
   2-Methyl-4-amino-5-hydroxymethylpyrimidine diphosphate + 4-Methyl-5-(2-phosphoethyl)-thiazole + H+ → Diphosphate + Thiamin monophosphate  (cytoplasm)
   Genes: LpDm1_1396

6. TMPKr, EC 2.7.4.16
   ATP + Thiamin monophosphate ⇌ ADP + Thiamine diphosphate  (cytoplasm)

7. Thiamin pyrophosphatase, EC 3.6.1.-
   H2O + Thiamine diphosphate → H+ + Phosphate + Thiamin monophosphate  (cytoplasm)
   Genes: LpDm1_2828

8. Thiamin phosphatase, EC 3.1.3.100
   H2O + Thiamin monophosphate → Phosphate + Thiamin  (cytoplasm)
   Genes: LpDm1_2828

9. Thiamine diphosphokinase, EC 2.7.6.2
   ATP + Thiamin → AMP + H+ + Thiamine diphosphate  (cytoplasm)
   Genes: LpDm1_2884

10. Hydroxyethylthiazole kinase, EC 2.7.1.50
   4-Methyl-5-(2-hydroxyethyl)-thiazole + ATP → 4-Methyl-5-(2-phosphoethyl)-thiazole + ADP + H+  (cytoplasm)
   Genes: LpDm1_1398

Genes: LpDm1_2753, LpDm1_1397, LpDm1_1396, LpDm1_1046, LpDm1_1152, LpDm1_1885, LpDm1_1398, LpDm1_2828, LpDm1_2884

Subsystem: Vitamin B1 (thiamine) biosynthesis